Pathway figure: Innate immunity and the ubiquitin–proteasome system in PD
Paper: Aspects of Innate Immunity and Parkinson’s Disease. Yue Huang, et al. Front Pharmacol. 2012;3:33. PMC3296959, F2
Possible Homo sapiens genes, matched automatically to the figure's text: ATM, LRRK2, ISG15

Caption: Innate immunity and the ubiquitin–proteasome system in PD. Innate immunity is used by the cell to increase proteasome degradation of unwanted proteins by direct and indirect stimulation of the protesome through interferon-γ and ISG15, a ubiquitin-like protein that can be attached to both host and viral proteins. ATM (and appropriately functioning LRRK2) usually stimulates innate immune signaling when necessary. However, ATM also regulates proteasome-mediated protein turnover through suppression of the ISG15 pathway, and together with dysfunctional LRRK2 could decrease proteasome activity necessary for an adequate immune response and the degradation of normal cellular protein substrates, like dimer or tetramer forms of α-synuclein. As these forms are normally degraded through the ubiquitin/proteasome and lysosome/autophagy pathways, along with other cellular substrates, dysfunction in these pathways would increase α-synuclein to form toxic oligomeric species that also inhibit the proteasome and autophagy pathways, as well as innate immunity. This scenario would lead to the increase in toxic oligomers of α-synuclein that aggregate into fibrils to form Lewy bodies over time.
